ATP6V1G1: pathway-derived functional interactions
Reactome functional interaction network. Organism: Homo sapiens.

- ATP6V1G1 is acted on by [activation] CASTOR1, CASTOR2, FLCN, FNIP1, FNIP2, SAMTOR, SESN1, SESN2.
- ATP6V1G1 is functionally linked, without direction, to [activation, inhibition] DEPDC5, ITFG2, KICS2, KPTN, MIOS, NPRL2, NPRL3, SEC13, SEH1L, SZT2, WDR24, WDR59.
- ATP6V1G1 is functionally linked, without direction, to [same complex, shared input] ATP6AP1, MLST8, MTOR, RHEB, RPTOR, SLC38A9.
- ATP6V1G1 is functionally linked, without direction, to [same complex] ATP6V0A1, ATP6V0A2, ATP6V0A4, ATP6V0B, ATP6V0C, ATP6V0D1, ATP6V0D2, ATP6V0E1, ATP6V0E2, ATP6V1A, ATP6V1B1, ATP6V1B2, ATP6V1C1, ATP6V1C2, ATP6V1D, ATP6V1E1, ATP6V1E2, ATP6V1F, ATP6V1H, LAMTOR1, LAMTOR2, LAMTOR3, LAMTOR4, LAMTOR5, RRAGA, RRAGB, RRAGC, RRAGD, TCIRG1.
- ATP6V1G1 is inhibited by (-) [inhibition] SH3BP4.